4-hydroxy-3-prenylbenzoate biosynthesis (MetaCyc pathway; reactions matched in BKMS-react)

- prephenate dehydrogenase (EC 1.3.1.12) [Escherichia coli K-12 tyrA; Bacillus subtilis subsp. subtilis str. 168 tyrA]; prephenate dehydrogenase (NADP+) (EC 1.3.1.13) [Saccharomyces cerevisiae S288C TYR1]; arogenate dehydrogenase [NAD(P)+] (EC 1.3.1.79): prephenate + NAD+ = 4-hydroxyphenylpyruvate + CO2 + NADH + H+
   note: natural substrates
   ids: KEGG R01728; MetaCyc PREPHENATEDEHYDROG-RXN; SABIO-RK 1839; BRENDA BR36797
- 4-hydroxyphenylpyruvate 3-dimethylallyltransferase (EC 2.5.1.111): dimethylallyl diphosphate + 4-hydroxyphenylpyruvate = diphosphate + 3-dimethylallyl-4-hydroxyphenylpyruvate
   note: prenyltransferase, NovQ CloQ; natural substrates
   ids: KEGG R06757; MetaCyc RXN-14631; BRENDA BR50671
- 4-hydroxy-3-prenylphenylpyruvate oxygenase (EC 1.13.11.83): 3-dimethylallyl-4-hydroxyphenylpyruvate + O2 = 3-dimethylallyl-4-hydroxymandelate + CO2
   note: natural substrates
   ids: KEGG R06758; MetaCyc RXN-14671; BRENDA BR52134
- 4-hydroxy-3-prenylbenzoate synthase (EC 1.13.12.23): 3-dimethylallyl-4-hydroxymandelate + O2 = 3-dimethylallyl-4-hydroxybenzoate + CO2 + H2O
   note: natural substrates
   ids: KEGG R06759; MetaCyc RXN-14670; BRENDA BR52137
Gene names in square brackets are Swiss-Prot proteins with that EC number.